L-isoleucine biosynthesis in Clostridium kluyveri (strain ATCC 8527 / DSM 555 / NBRC 12016 / NCIMB 10680 / K1)

Class: Amino-acid biosynthesis

Sub-pathway: L-isoleucine from 2-oxobutanoate
Step 3 of 4: Dihydroxy-acid dehydratase, gene ilvD (CKL_1693), UniProt A5N8V4, EC 4.2.1.9
  (2R)-2,3-dihydroxy-3-methylbutanoate => 3-methyl-2-oxobutanoate + H2O [RHEA:24809]
  (2R,3R)-2,3-dihydroxy-3-methylpentanoate => (S)-3-methyl-2-oxopentanoate + H2O [RHEA:27694]
  Cofactors: [2Fe-2S] cluster, Mg(2+)
  Function: Functions in the biosynthesis of branched-chain amino acids. Catalyzes the dehydration of (2R,3R)-2,3-dihydroxy-3-methylpentanoate (2,3-dihydroxy-3-methylvalerate) into 2-oxo-3-methylpentanoate (2-oxo-3-methylvalerate) and of (2R)-2,3-dihydroxy-3-methylbutanoate (2,3-dihydroxyisovalerate) into 2-oxo-3-methylbutanoate (2-oxoisovalerate), the penultimate precursor to L-isoleucine and L-valine, respectively.
  Evidence for the pathway: by sequence model
